MNXR110474: R06710

Reaction: tetracenomycin D3 (MNXM4113) = tetracenomycin D1 (MNXM9137)
Not balanced or not checked.
Compounds:
- tetracenomycin D3 (MNXM4113; chebi:77990), C20H10O8, charge -2, SMILES CC1=C2C(=CC(O)=C1C(=O)[O-])C=C1C(=O)C3=C(C(=O)C1=C2O)C(O)=CC([O-])=C3
- tetracenomycin D1 (MNXM9137; chebi:32201), C19H12O6, charge 0, SMILES CC1=C2C(=CC(O)=C1)C=C1C(=O)C3=C(C(=O)C1=C2O)C(O)=CC(O)=C3

The same reaction in each source database:
- KEGG R06710: Tetracenomycin D3 <=> Tetracenomycin D1
- ModelSEED rxn07146 (R06710): Tetracenomycin D3 = Tetracenomycin D1
